A compound

[Properties]
- Formula: C14H16BNO
- Exact mass: 225.1325
- Mol weight: 225.10

[Pathways]
- Inflammatory mediator regulation of TRP channels (map04750)

This compound is 2-Aminoethyl diphenylborinate.
KEGG compound C20698
Also called: 2-APB

[Cross-references]
- CAS: 524-95-8
- PubChem: 172232418
- ChEBI: 131184
- PDB-CCD: FZ4[PDBj]
